STAT6 mutation
KEGG variant 6778v1, Homo sapiens
Type: Gain of function
Gene: STAT6  signal transducer and activator of transcription 6

[Variations]
- mutations; OmimVar: 601512

[Networks]
- JAK-STAT signaling (nt06518)

[Diseases]
- Hyper-IgE syndrome (H01968)

[References]
- Sharma M et al. Human germline heterozygous gain-of-function STAT6 variants cause severe allergic disease. J Exp Med 220:213926 (2023) doi:10.1084/jem.20221755
